tectb (ZFIN:ZDB-GENE-041212-16)
GO-CAM causal activity model. Organism: Danio rerio.

Annotated activities:
- tectb acts causally upstream of or within otolith development [mutant phenotype: PMID 21829695]
- tectb acts causally upstream of or within inner ear development [mutant phenotype: PMID 21829695]